# Fibulins
Organism: Homo sapiens
Source: HGNC, mainclass

Members (8):
- EFEMP1, EFEMP2, FBLN1, FBLN2, FBLN5, FBLN7, HMCN1, HMCN2